Organism: Saccharomyces cerevisiae S288C
EC: 2.2.1.6
Location: Mitochondrion
General function: Involved in magnesium ion binding
Specific function: 2 pyruvate = 2-acetolactate + CO(2)

## Pathways
Pantothenate and CoA biosynthesis (PW002463); Butanoate metabolism (ec00650); Pantothenate and CoA biosynthesis (ec00770); Valine, leucine and isoleucine biosynthesis (ec00290)

## Metabolites
2-Ketobutyric acid; Pyruvic acid; (S)-2-Acetolactate; 2-Acetolactate; (S)-2-acetyl-2-hydroxybutanoate; hydron; Carbon dioxide

## Gene Ontology
Function: metal ion binding; vitamin binding; magnesium ion binding; catalytic activity; thiamin pyrophosphate binding; transferase activity; transferase activity, transferring aldehyde or ketonic groups; acetolactate synthase activity; binding; nucleoside binding; purine nucleoside binding; adenyl nucleotide binding; FAD or FADH2 binding; ion binding; cation binding
Process: cellular amino acid biosynthetic process; metabolic process; branched chain family amino acid biosynthetic process; cellular metabolic process; cellular amino acid and derivative metabolic process; cellular amino acid metabolic process

## References
PMID 2989783, PMID 9169872, PMID 17322287, PMID 10213630, PMID 14562106, PMID 18407956, PMID 11902841, PMID 12496246

Protein: Acetolactate synthase catalytic subunit, mitochondrial (ILV2, YMR108W, UniProt P07342); also called Acetohydroxy-acid synthase catalytic subunit, AHAS, ALS